One subsystem of iSFV_1184, a genome-scale metabolic model of Shigella flexneri 5 str. 8401: 2 reactions and 6 genes.

reaction | equation | compartment | EC | gene rule | PMID
Phosphoethanolamine lipid IVa transport via vector periplasm to extracellular | Periplasmic lipid A binding protein + 1' Phosphoethanolamin lipidIVa => 1' Phosphoethanolamin lipidIVa | periplasm | - | (yhbG and yjgP and yjgQ) or (yhbG and yjgP and yjgQ and yrbK) | -
Phosphoethanolamine lipid IVa transport via vector periplasm to extracellular | 1' Phosphoethanolamin lipidIVa [periplasm] => Periplasmic lipid A binding protein [periplasm] + 1' Phosphoethanolamin lipidIVa [extracellular space] | several | - | imp and rlpB | -

Subsystem: Lipopolysaccharide Biosynthesis Recycling